MNXR165409: tetrahydrofolate synthase

Reaction: (6S)-5,6,7,8-tetrahydrofolyl-(gamma-L-Glu)(n) + ATP + L-glutamate = (6S)-5,6,7,8-tetrahydrofolyl-(gamma-L-Glu)(n+1) + ADP + phosphate
Not balanced or not checked.
EC numbers: 6.3.2.17 (tetrahydrofolate synthase)

The same reaction in each source database:
- Rhea 10580: (6S)-5,6,7,8-tetrahydrofolyl-(gamma-L-Glu)(n) + L-glutamate + ATP = (6S)-5,6,7,8-tetrahydrofolyl-(gamma-L-Glu)(n+1) + ADP + phosphate + H(+)
